Reactions and enzymes of one metabolic pathway
1. spinosyn tricyclic macrolactone + dTDP-beta-L-rhamnose = rhamnosyl tricyclic spinosyn pseudoaglycone + dTDP + H+
   enzyme: no enzyme assigned
   note: natural substrates
   ids: MetaCyc RXN-13629
2. S-adenosyl-L-methionine + rhamnosyl tetracyclic spinosyn pseudoaglycone = 2'-O-methyl-rhamnosyl tetracyclic spinosyn pseudoaglycone + S-adenosyl-L-homocysteine + H+
   enzyme: no enzyme assigned
   note: natural substrates
   ids: MetaCyc RXN-13631
3. S-adenosyl-L-methionine + 2'-O-methyl-rhamnosyl tetracyclic spinosyn pseudoaglycone = 2,3'-O-methyl-rhamnosyl tetracyclic spinosyn pseudoaglycone + S-adenosyl-L-homocysteine + H+
   enzyme: no enzyme assigned
   note: natural substrates
   ids: MetaCyc RXN-13632
4. S-adenosyl-L-methionine + 2,3'-O-methyl-rhamnosyl tetracyclic spinosyn pseudoaglycone = 2,3,4'-O-methyl-rhamnosyl tetracyclic spinosyn pseudoaglycone + S-adenosyl-L-homocysteine + H+
   enzyme:  (EC 2.1.1)
   note: natural substrates
   ids: MetaCyc RXN-13633
5. S-adenosyl-L-methionine + spinosyn A = spinosyn D + S-adenosyl-L-homocysteine + H+
   enzyme:  (EC 2.1.1)
   note: natural substrates
   ids: MetaCyc RXN-23102
6. 2,3,4'-O-methyl-rhamnosyl tetracyclic spinosyn pseudoaglycone + dTDP-alpha-D-forosamine = spinosyn A + dTDP + H+
   enzyme:  (EC 2.4.1)
   note: natural substrates
   ids: MetaCyc RXN-13634
7. (S)-methylmalonyl-CoA + holo [SpnA polyketide synthase] + H+ = propanoyl-[SpnA polyketide synthase] + coenzyme A + CO2
   enzyme: no enzyme assigned
   note: natural substrates, generic, polymer, protein
   ids: MetaCyc RXN-23103
8. (S)-methylmalonyl-CoA + 5-hydroxy-heptanoyl-[SpnB polyketide synthase] + holo [SpnC polyketide synthase] + NADPH + H+ = holo [SpnB polyketide synthase] + (2S)-3,7-dihydroxy-2-methylnonanoyl-[SpnC polyketide synthase] + coenzyme A + CO2 + NADP+
   enzyme: no enzyme assigned
   note: natural substrates, generic, polymer, protein
   ids: MetaCyc RXN-23106
9. malonyl-CoA + propanoyl-[SpnA polyketide synthase] + NADPH + H+ = 3-hydroxy-pentanoyl-[SpnA polyketide synthase] + coenzyme A + CO2 + NADP+
   enzyme: no enzyme assigned
   note: natural substrates, generic, polymer, protein
   ids: MetaCyc RXN-23104
10. 3-hydroxy-pentanoyl-[SpnA polyketide synthase] + holo [SpnB polyketide synthase] + malonyl-CoA + NADPH + H+ = holo [SpnA polyketide synthase] + 5-hydroxy-heptanoyl-[SpnB polyketide synthase] + coenzyme A + CO2 + H2O + NADP+
   enzyme: no enzyme assigned
   note: natural substrates, generic, polymer, protein
   ids: MetaCyc RXN-23105
11. malonyl-CoA + (2S)-3,7-dihydroxy-2-methylnonanoyl-[SpnC polyketide synthase] + NADPH + H+ = (4S)-3,5,9-trihydroxy-4-methylundecanoyl-[SpnC polyketide synthase] + coenzyme A + CO2 + NADP+
   enzyme: no enzyme assigned
   note: natural substrates, generic, polymer, protein
   ids: MetaCyc RXN-23107
12. malonyl-CoA + (4S)-3,5,9-trihydroxy-4-methylundecanoyl-[SpnC polyketide synthase] + holo [SpnD polyketide synthase] + NADPH + H+ = holo [SpnC polyketide synthase] + (6S)-5,7,11-trihydroxy-6-methyl-tridec-2-enoyl-[SpnD polyketide synthase] + coenzyme A + CO2 + H2O + NADP+
   enzyme: no enzyme assigned
   note: natural substrates, generic, polymer, protein
   ids: MetaCyc RXN-23108
13. malonyl-CoA + (6S)-5,7,11-trihydroxy-6-methyl-tridec-2-enoyl-[SpnD polyketide synthase] + NADPH + H+ = (8S)-3,7,9,13-tetrahydroxy-8-methylpentadec-4-enoyl-[SpnD polyketide synthase] + coenzyme A + CO2 + NADP+
   enzyme: no enzyme assigned
   note: natural substrates, generic, polymer, protein
   ids: MetaCyc RXN-23109
14. malonyl-CoA + (8S)-3,7,9,13-tetrahydroxy-8-methylpentadec-4-enoyl-[SpnD polyketide synthase] + NADPH + H+ = (10S)-10-methyl-3,5,9,11,15-pentahydroxyheptadec-6-enoyl-[SpnD polyketide synthase] + coenzyme A + CO2 + NADP+
   enzyme: no enzyme assigned
   note: natural substrates, generic, polymer, protein
   ids: MetaCyc RXN-23110
15. malonyl-CoA + (10S)-10-methyl-3,5,9,11,15-pentahydroxyheptadec-6-enoyl-[SpnD polyketide synthase] + holo [SpnE polyketide synthase] + NADPH + H+ = holo [SpnD polyketide synthase] + (12S)-12-methyl-5,7,11,13,17-pentahydroxynonadec-2,8-dienoyl-[SpnE polyketide synthase] + coenzyme A + CO2 + H2O + NADP+
   enzyme: no enzyme assigned
   note: natural substrates, generic, polymer, protein
   ids: MetaCyc RXN-23111
16. malonyl-CoA + (12S)-12-methyl-5,7,11,13,17-pentahydroxynonadec-2,8-dienoyl-[SpnE polyketide synthase] + NADPH + H+ = (14S)-14-methyl-7,9,13,15,19-pentahydroxyuncos-2,4,10-trienoyl-[SpnE polyketide synthase] + coenzyme A + CO2 + H2O + NADP+
   enzyme: no enzyme assigned
   note: natural substrates, generic, polymer, protein
   ids: MetaCyc RXN-23112
17. malonyl-CoA + (14S)-14-methyl-7,9,13,15,19-pentahydroxyuncos-2,4,10-trienoyl-[SpnE polyketide synthase] + NADPH + H+ = (16S)-16-methyl-9,11,15,17,21-pentahydroxytricos-2,4,6,12-tetraenoyl-[SpnE polyketide synthase] + coenzyme A + CO2 + H2O + NADP+
   enzyme: no enzyme assigned
   note: natural substrates, generic, polymer, protein
   ids: MetaCyc RXN-23113
18. rhamnosyl tricyclic spinosyn pseudoaglycone = rhamnosyl tetracyclic spinosyn pseudoaglycone
   enzyme: no enzyme assigned
   note: natural substrates
   ids: MetaCyc RXN-13630
19. (16S)-16-methyl-9,11,15,17,21-pentahydroxytricos-2,4,6,12-tetraenoyl-[SpnE polyketide synthase] = holo [SpnE polyketide synthase] + spinosyn macrolactone
   enzyme: no enzyme assigned
   note: natural substrates, generic, polymer, protein
   ids: MetaCyc RXN-23114
20. spinosyn macrolactone + FAD + H+ = 15-oxo spinosyn macrolactone + FADH2
   enzyme: no enzyme assigned
   note: natural substrates
   ids: MetaCyc RXN-13626
21. 15-oxo spinosyn macrolactone = 11-dehydro-15-oxo spinosyn macrolactone + H2O
   enzyme: no enzyme assigned
   note: natural substrates
   ids: MetaCyc RXN-13627
22. 11-dehydro-15-oxo spinosyn macrolactone = spinosyn tricyclic macrolactone
   enzyme: no enzyme assigned
   note: The reaction can occur spontanteouly at a lower rate than the enzyme-catalyzed reaction |CITS: [21544146]|.; natural substrates
   ids: MetaCyc RXN-13628
Gene names in square brackets are Swiss-Prot proteins with that EC number.

Pathway: spinosyn biosynthesis (MetaCyc pathway; reactions matched in BKMS-react)